Data on one enzyme class from the literature (BRENDA)
Reaction: S-adenosyl-L-methionine + tRNA = S-adenosyl-L-homocysteine + tRNA containing N6-methyladenine
Natural substrates and products in Rattus norvegicus: S-adenosyl-L-methionine + adenine in tRNA -> S-adenosyl-L-homocysteine + N6-methyladenine in tRNA [Sharma 1973]
Substrates and products in Rattus norvegicus: S-adenosyl-L-methionine + adenine in tRNA -> S-adenosyl-L-homocysteine + N6-methyladenine in tRNA (methyl group acceptor is yeast tRNA, poor acceptors are E. coli or mycoplasma tRNAs) [Sharma 1973]
Source tissue in Rattus norvegicus: liver [Sharma 1973]; Novikoff hepatoma cell [Sharma 1973]
pH optimum in Rattus norvegicus: 8.2 (assay at) [Sharma 1973]
Temperature optimum in Rattus norvegicus: 37 °C (assay at) [Sharma 1973]
Substrates and products in Escherichia coli: S-adenosyl-L-methionine + adenine 37 in tRNA1Val(cmo5UAC) -> S-adenosyl-L-homocysteine + N6-methyladenine 37 in tRNA1Val(cmo5UAC) (the enzyme specifically methylates adenosine at position 37 of tRNA1Val(cmo5UAC)) [Golovina 2009]
Function in Escherichia coli: physiological function (the yfiC gene confers a growth advantage under conditions of osmotic and oxidative stress) [Golovina 2009]
Cloning in Escherichia coli: expressed in Escherichia coli AG1 cells [Golovina 2009]
Purification in Escherichia coli: Ni-NTA agarose column chromatography [Golovina 2009]

Enzyme: EC 2.1.1.55: tRNA (adenine-N6-)-methyltransferase.
Class: Transferases > Transferring one-carbon groups > Methyltransferases
Synonyms: adenine-N6 methyltransferase, YfiC protein
Protein in Rattus norvegicus: studied in [Sharma 1973]
Protein in Escherichia coli: strains BW25141 and JW2559 [Golovina 2009]
Names used in Escherichia coli: adenine-N6 methyltransferase [Golovina 2009]; YfiC protein [Golovina 2009]

References:
[Sharma 1973] Sharma, O.K. Differences in the transfer RNA methyltransferases from normal rat liver and Novikoff hepatoma (1973), Biochim. Biophys. Acta, 299, 415-427.
[Golovina 2009] Golovina, A.Y.; Sergiev, P.V.; Golovin, A.V.; Serebryakova, M.V.; Demina, I.; Govorun, V.M.; Dontsova, O.A. The yfiC gene of E. coli encodes an adenine-N6 methyltransferase that specifically modifies A37 of tRNA1Val(cmo5UAC) (2009), RNA, 15, 1134-1141.